Dnase1l3 (MGI:MGI:1314633)
Organism: Mus musculus
Type: Gene Ontology causal activity model

Annotated activities:
- Dnase1l3 has endonuclease activity [PMID 12050166]
- Dnase1l3 acts causally upstream of or within programmed cell death involved in cell development (occurs in myoblast) [PMID 12050166]
- Dnase1l3 acts causally upstream of or within apoptotic DNA fragmentation [PMID 12050166]
Other statements:
- Dnase1l3 (located in nucleus) [PMID 12050166]